Organism: Homo sapiens
Category: Drug Action

## Compounds and other labels in the diagram
Trimethoprim

Pathway: Trimethoprim Drug Metabolism Action Pathway (PW144565)